Organism: Homo sapiens
Source: DisGeNet, disease

Members (3):
CIITA, RFX5, RFXANK

Category: Bare Lymphocyte Syndrome, Type II, Complementation Group A